Organism: Homo sapiens
Source: UniProt location, location

Members (84):
- ADAM15, ARL6IP1, ASPSCR1, AVEN, BCL2L11, BIK, CCDC25, CDC42EP1, CDC42EP2, CDC42EP3, CDC42EP4, CDC42EP5, CHMP6, CHP1, DMTN, DNM1L, DOCK2, DOCK9, FAAH, FIBP, FRS2, GABARAP, GDPD5, GRIP1, HIP1, HIP1R, ITSN1, JAK1, JAK2, JAK3, JMY, KRAS, LAPTM4A, LAPTM4B, LST1, LZTR1, MAL2, MAP1LC3A, MAP1LC3B, MAP1LC3B2, MAP1LC3C, MCF2L, MS4A3, MTMR7, NHERF1, NHERF2, NRBP1, PALS1, PARD3, PARD3B
- PDCD1LG2, PI4KB, PIP5K1B, PIP5K1C, PITPNM2, PITPNM3, PRKCD, RAC3, RAPGEF3, RHEB, RHEBL1, RNASEK, RNF128, RNF167, RNF34, RUFY3, SIPA1, SLC22A3, SLC26A9, SLC27A1, SLC2A10, SLC2A12, SLC2A4, SLC6A4, SNAP47, SNX18, STX12, SYTL3, TAAR1, TMEM41B, TNFRSF17, TRARG1, TRIM23, VAMP5

Category: Endomembrane system